Relations of Homo sapiens PPY2P in Comparative Toxicogenomics Database, through Pathway Commons

PPY2P is affected by Resveratrol [PMID 23557933]; benzo[a]pyrene [PMID 22316170, 27901495].